The role of Nef in HIV-1 replication and disease pathogenesis

Organism: Homo sapiens
Source: Reactome R-HSA-164952

Parent pathway: Host Interactions of HIV factors
Sub-pathways:
- Nef-mediates down modulation of cell surface receptors by recruiting them to clathrin adapters
- Nef and signal transduction

The HIV-1 Nef protein is a 27-kDa myristoylated protein that is abundantly produced during the early phase of viral replication cycle. It is highly conserved in all primate lentiviruses, suggesting that its function is essential for survival of these pathogens. The protein name "Nef" was derived from early reports of its negative effect on viral replication, thus 'negative factor' or Nef. Subsequently it has been demonstrated that Nef plays an important role in several steps of HIV replication. In addition, it appears to be a critical pathogenic factor, as Nef-deficient SIV and HIV are significantly less pathogenic than the wild-type viruses, whereas Nef-transgenic mice show many features characteristic to HIV disease.
The role of Nef in HIV-1 replication and disease pathogenesis is determined by at least four independent activities of this protein. Nef affects the cell surface expression of several cellular proteins, interferes with cellular signal transduction pathways, enhances virion infectivity and viral replication, and regulates cholesterol trafficking in HIV-infected cells.
PMID: 2531920, 9365760, 1470917, 9420207, 16354571, 12545074, 3262235, 9790524

Members (sub-pathways included) (28): AP1B1, AP1G1, AP1M1, AP1M2, AP1S1, AP1S2, AP1S3, AP2A1, AP2A2, AP2B1, AP2M1, AP2S1, ARF1, ATP6V1H, B2M, CD247, CD28, CD4, CD8B, DOCK2, ELMO1, FYN, HCK, HLA-A, LCK, PACS1, PAK2, RAC1
HIV-1 M:B_HXB2R genes: nef